Kinetic measurements of one enzymatic reaction
Phanerochaete chrysosporium: pyranose oxidase (EC 1.1.3.10).
  forward direction; rate law Ping Pong Bi Bi; pH 8, 25 °C; kcat/Km(alpha-D-Glucose) 7.43e+04 ± 2400 M^-1 s^-1, kcat 113.8 ± 1.2 s^-1, concentration(O2) 0.00107 M, Km(alpha-D-Glucose) 0.00153 ± 3e-05 M

Reaction: O2 + alpha-D-Glucose <-> H2O2 + alpha-2-Dehydro-D-glucose (SABIO-RK)